4 reactions in ModelSEED biochemistry, ordered through shared intermediates.

1. ATP + CoA + 3-Methylthiopropionate <=> PPi + AMP + 3-S-methylthiopropionyl-CoA
  3-methylmercaptopropionyl-CoA ligase, rxn23009; EC 6.2.1.-, 6.2.1.44; dG'0 -2.8 +/- 0.4 kcal/mol (eQuilibrator)
2. 3-S-methylthiopropionyl-CoA + ETF-Oxidized <=> methylthioacryloyl-CoA + ETF-Reduced
  unnamed reaction, rxn47075
3. FADH2 + methylthioacryloyl-CoA => FAD + 3-S-methylthiopropionyl-CoA
  3-methylmercaptopropionyl-CoA dehydrogenase, rxn23010; EC 1.3.8.-
4. 2 H2O + methylthioacryloyl-CoA => CoA + CO2 + Acetaldehyde + MTTL
  methylthioacryloyl-CoA hydrolase (decarboxylating, acetaldehyde forming), rxn23011; EC 3.1.2.-, 4.2.1.155

Name of this MetaCyc pathway: methylthiopropanoate degradation I (cleavage)
Classes: Methylthiopropanoate Degradation; Dimethylsulfoniopropanoate Degradation; Sulfur Compound Metabolism; Inorganic Nutrient Metabolism; Degradation/Utilization/Assimilation
Contained in: superpathway of dimethylsulfoniopropanoate degradation